L-arginine degradation via AST pathway in Myxococcus xanthus (strain DK1622)

Class: Amino-acid degradation

Sub-pathway: L-glutamate and succinate from L-arginine
Step 2 of 5: N-succinylarginine dihydrolase, gene astB (MXAN_1056), UniProt Q1DDF6, EC 3.5.3.23
  N(2)-succinyl-L-arginine + 2 H2O + 2 H(+) = N(2)-succinyl-L-ornithine + 2 NH4(+) + CO2 [RHEA:19533]
  Evidence for the pathway: by sequence model
